# Chromosomal passenger complex, meiotic variant
Organism: Drosophila melanogaster
Complex Portal accession: CPX-8071

Serine/threonine kinase complex which ensures chromosome bi-orientation on the male meiotic spindle during metaphase by phosphorylating multiple kinetochore components. It destabilizes monopolar attachments by phosphorylating key proteins at the kinetophore. The chromosomal passenger complex (CPC) regulates chromosome segregation and cytokinesis.

Gene Ontology: chromosome passenger complex (GO:0032133); protein serine/threonine kinase activity (GO:0004674); meiotic cytokinesis (GO:0033206); meiotic sister chromatid segregation (GO:0045144); meiotic spindle midzone assembly (GO:0051257)

Components:
1. Incenp (UniProt Q7JRJ9)
2. Det (UniProt Q9VEM2)
3. aurB (Aurora kinase B, UniProt Q9VKN7)
4. aust (UniProt Q9VLD7)

EC: 2.7.11.1
Rhea reactions: RHEA:17989, RHEA:46608
Evidence: biological system reconstruction evidence based on inference from background scientific knowledge used in manual assertion (ECO:0005547)
References: PMID 25798441, PMID 18268101